# UGT2B7
Type: protein
Organism: Homo sapiens
Identifier: P16662
Protein name: UDP-glucuronosyltransferase 2B7

Curated causal relations that act on it:
- SRC (Proto-oncogene tyrosine-protein kinase Src) up-regulates UGT2B7 by phosphorylation at Tyr438 (RVINDPSyKENVMKL).
  Evidence (PMID 19289110; Homo sapiens): Overexpression of regular or active src, but not dominant-negative src, in 2b7-transfected cos-1 cells increased 2b7 activity and phospho-y438-2b7 by 50%